Zbtb7a (zinc finger and BTB domain containing 7a)
Mus musculus, TRRUST v2

Content: regulatory links found by sentence-based text mining and checked by hand

Repressed targets (4):
- Creb3 (cAMP responsive element binding protein 3): PMID 23071095
- Bcl2l11 (BCL2 like 11): PMID 19853566
- Cdkn2a (cyclin dependent kinase inhibitor 2A): PMID 15662416
- Ccna2 (cyclin A2): PMID 14701838

Targets reported both ways (1):
- Nfatc1 (nuclear factor of activated T cells, cytoplasmic, calcineurin dependent 1): PMID 22308398

Targets, direction not stated (1):
- Comp (cartilage oligomeric matrix protein): PMID 15337766
